Kinetic measurements of one enzymatic reaction
Enterococcus faecalis: kanamycin kinase (EC 2.7.1.95), aphA (P0A3Y5). Source: Broad spectrum aminoglycoside phosphotransferase type III from Enterococcus: overexpression, purification, and substrate specificity (PMID 8204627).
  - forward direction; rate law Substrate inhibition; recombinant; pH 7.5, 37 °C; Ki(Neomycin B) 0.00265 ± 0.00059 M, concentration(ATP) 0.001 M, kcat 2.08 ± 0.07 s^-1, Km(Neomycin B) 7.72e-06 ± 9e-07 M, concentration(unknown compound) 0.035 mg/ml, concentration(Neomycin B) 0 to 0.0025 M, kcat/Km(Neomycin B) 2.69e+05 M^-1 s^-1

Reaction: ATP + Neomycin B <-> ADP + Neomycin B 3'-phosphate (SABIO-RK)
MetaNetX Reaction: MNXR130180